SynGO synapse annotation of Btbd8
Organism: Mus musculus
Type: Gene Ontology causal activity model
Rationale: Apache (aka. KIAA1107, gene BTBD8) co-localizes with SYT1/AP2A1/DNM1 and binds specifically to AP2 on clathrin-coated vesicles (Fig. 1-3). Figure 5, S5: Mouse cortical neurons were transduced with a lentiviral vector driving the expression of control shRNA or KIAA1107-knockdown-shRNA at 12 DIV. After 5 days, KIAA1107 became undetectable and transmission electron microscopy revealed a strong reduction in synaptic vesicle density and moderate increased size of endosome-like structures (presumably to compensate for clathrin-mediated endocytosis defects). These ultrastructural effects were rescued by coinfection with EGFP-KIAA1107. Figure 6: "To uncover whether SV recycling is impaired in KIAA1107-KD synapses, we imaged shRNActr- and shRNA#2-infected neurons by electron microscopy upon action potential (AP) firing in the presence of soluble horseradish peroxidase (HRP) to visualize the formation of endocytic intermediates. ... The increased endosomal size observed in silenced synapses both under basal conditions (Figures 5B, S6A, and S6B) and after stimulation (Figure S6C) is compatible with a longer retention of SVs at endosomal level, strongly suggesting an impaired clathrin-mediated SV reformation from endosomal structures." "In summary, these functional data provide strong evidence that KIAA1107 plays an important role both in CME at the plasma membrane and in the reformation of SVs by clathrin coats budding from endosomes. The kinetics of SV reformation, especially under conditions of low-frequency activity when CME is the predominant pathway for SV recycling, is affected by KIAA1107 silencing. Based on these data, we named the KIAA1107 protein APache, for AP2-interacting clathrin-endocytosis protein.". Experimental description: species used in Figure 5: "Mouse cortical neurons were transduced with a lentiviral vector driving the expression of shRNA#2 or shRNActr at 12 DIV." on the protein identifier: "Here, we characterize the highly conserved AP2-interacting clathrin-endocytosis protein APache (NP_001007575.2) and investigate its physiological role in neuronal development and synaptic function." NCBI accession NP_001007575 matches uniprot accession D3YUB6 (gene names Btbd8, Gm16115, Kiaa1107)

Annotated activities:
1. activity of Btbd8 [PMID 29262337]
   part of: synaptic vesicle endocytosis (occurs in cerebral cortex) [PMID 29262337]

Gene products: Btbd8